Heptaprenylglycerol
KEGG compound C22341

[Properties]
* Formula: C38H64O3
* Exact mass: 568.4855
* Mol weight: 568.91

[Reactions]
* Heptaprenylglyceryl phosphate + H2O <=> Heptaprenylglycerol + Orthophosphate (R12700)
* Heptaprenylglycerol + 2 Acetyl-CoA <=> Diacetylheptaprenylglycerol + 2 CoA (R12701, EC 2.3.1.-)

[Pathways]
* Glycerophospholipid metabolism (map00564)
* Biosynthesis of secondary metabolites (map01110)

[Cross-references]
* PubChem: 497619701
